One subsystem of OptFlux repository model iVS941, a genome-scale metabolic model of Methanosarcina acetivorans C2A: 1 reaction and 1 gene.
The model file names no subsystems; reactions are grouped by the subsystem or pathway that their identifiers have in BiGG, VMH, KEGG or MetaCyc, so a group may be only a fragment of its pathway.

1. 3R 3 Hydroxyacyl [acyl carrier protein] NADP oxidoreductase
   3R 3 Hydroxyacyl [acyl carrier protein] + NADP+ ⇌ 3 Oxoacyl [acyl carrier protein] + Nicotinamide adenine dinucleotide phosphate reduced + H  (cytosol)
   Genes: MA_RS14020 [MA2686]

Subsystem: fatty acid elongation -- saturated